Relations of Homo sapiens STK10 in Comparative Toxicogenomics Database, through Pathway Commons
Gene-to-gene relations here were derived automatically, often by joining two papers through a shared chemical. They need not mean that one gene acts on the other.

STK10 has its expression controlled by TGFB1 [PMID 30165855].
STK10 has its state changed by AQP7 [PMID 11972053, 32406909]; AQP9 [PMID 11972053, 19341753, 32406909]; AS3MT [PMID 28537708, 32406909]; CTSL [PMID 23968587, 32406909]; GSTO1 [PMID 16930657, 32406909]; PNP [PMID 12928150, 19248796, 32406909]; SLCO1B1 [PMID 16479312, 32406909].
STK10 is affected by (-)-epigallocatechin 3-gallate [PMID 22079256]; 17beta-estradiol [PMID 30165855, 31614463]; 4,4'-sulfonyldiphenol [PMID 31601247]; Bisphenol B [PMID 34186270]; CGP 52608 [PMID 28238834]; FR900359 [PMID 37730182]; Lactic Acid [PMID 30851411]; N(alpha)-methyl-L-tryptophan [PMID 31054353]; N,N,N',N'-tetrakis(2-pyridylmethyl)ethylenediamine [PMID 12756304]; all-trans-retinoic acid [PMID 16140955, 20488242]; aristolochic acid A [PMID 33212167]; arsenite(3-) [PMID 32406909]; azoxystrobin [PMID 33512557]; benzo[a]pyrene [PMID 20064835, 21569818, 30157460]; benzo[a]pyrene diol epoxide I [PMID 19150397]; benzo[e]pyrene [PMID 30157460]; bisphenol F [PMID 34186270]; caffeine [PMID 35688186]; coumarin [PMID 35688186]; cyclosporin A [PMID 20106945]; disodium selenite [PMID 18175754]; ethyl methanesulfonate [PMID 23649840]; fulvestrant [PMID 31601247]; ivermectin [PMID 32959892]; methapyrilene [PMID 30157460].
STK10 is affected by nickel atom [PMID 25583101]; paracetamol [PMID 29067470, 33387578]; picoxystrobin [PMID 33512557]; potassium chromate [PMID 22079256]; rotenone [PMID 33512557]; sodium dodecyl sulfate [PMID 31734321]; sunitinib [PMID 31533062]; tert-butyl hydroperoxide [PMID 15336504]; testosterone enanthate [PMID 17440010]; thiophenes [PMID 16140955]; urethane [PMID 28818685]; valproic acid [PMID 25979313].
STK10 is in a complex with G3BP1; RORA.